SNORD115-27 (Homo sapiens): relations recorded in Comparative Toxicogenomics Database

SNORD115-27 is affected by valproic acid [PMID 29154799].